Curated chemical-gene interactions, Comparative Toxicogenomics Database
Organism: Mus musculus

The compound affects the activity of protein:
- Nr1i2 (PMID 15846226)

Interactions in context:
- AKR1D1 protein alternative form results in increased chemical synthesis of the compound (PMID 30928400)
- [AKR1D1 protein alternative form results in increased reduction of Progesterone] which results in increased chemical synthesis of the compound (PMID 30928400)
- NR1I2 protein affects the susceptibility to [the compound co-treated with Methacholine Chloride] (PMID 17159084)
- NR1I2 protein affects the susceptibility to [the compound co-treated with N-methylsulfonyl-6-(2-propargyloxyphenyl)hexanamide] (PMID 17159084)

Compound: 5-alpha-Dihydroprogesterone (MeSH D043582)
